# Cdk7 (cyclin dependent kinase 7)

Organism: Mus musculus
Source: PhosphoSitePlus kinase-substrate dataset
Notation: residue and position, then seven residues on each side, with modifiable residues in lower case

Substrates (6):
- Fmr1 (fragile X messenger ribonucleoprotein 1): S499 NSEAsNAsETESDHR in FXMRP1_C_core (in vitro, human kinase)
- Nr5a1 (nuclear receptor subfamily 5, group A, member 1): S203 EYPEPYAsPPQQPGP (in vivo, human kinase)
- Rara (retinoic acid receptor, alpha): S77 EIVPSPPsPPPLPRI (in vivo and in vitro, human kinase); S461 RSsPATQsP______ (in vitro, human kinase)
- Pou5f1 (POU domain, class 5, transcription factor 1): S12 LASDFAFsPPPGGGD (in vivo, human kinase)
- Cilk1 (ciliogenesis associated kinase 1): T157 IRSRPPytDyVStRW in Pkinase (in vivo and in vitro, human kinase)
- Polr2a (polymerase (RNA) II (DNA directed) polypeptide A): S1619 SPSYsPtsPSYSPTS in RNA_pol_Rpb1_R (in vitro, human kinase); S1619 SPSYsPtsPSYSPTS in RNA_pol_Rpb1_R (in vivo)
